Pathway figure: Hypoxic preconditioning induces stroke tolerance in mice via a cascading HIF, sphingosine kinase, and CCL2 signaling pathway
Paper: Hypoxic preconditioning induces stroke tolerance in mice via a cascading HIF, sphingosine kinase, and CCL2 signaling pathway. Bradley K. Wacker, et al. J Neurochem. ;123(6):954-962. PMC3514614, F4
Text mining of the figure suggests these Homo sapiens genes: SPHK2, SPHK1, CCR2

Caption: “Working hypothesis” schematic showing the proposed signaling pathways and molecules involved in the ischemic tolerance achieved by the different preconditioning stimuli tested in this study (green), as well as the pharmacologic manipulations used (red) to elucidate this cascade. Both primary and secondary responding cells are shown to highlight the potential autocrine and paracrine actions of S1P, FTY720-P, and CCL2. Estimated time periods over which the expression of some of the primary mediators in the signaling cascade changes are also shown. Evidence for the inclusion of each numbered molecule or numbered interaction in this signaling pathway is derived from the present study, or others, as follows: [1] Extensive literature supports an increase in HIF expression in response to hypoxia or CoCl2 treatment (, , , , , , ). [2] showed that HPC leads to a microvascular SphK2 increase 2–4 h later, and that inhibition of this increased activity blocks HPC-induced protection. [3] HPC-, CoCl2-, and FTY720-induced protection is blocked in SphK2-null mice (). [4] Inhibition of SphK2 activity blocks preconditioning ( and ), so presumably S1P or FTY720-P formation is required for this process. The timing of increased microvascular SphK2 activity shown in suggests S1P increases around 4 h after HPC. [5] FTY720 preconditioning is blocked by HIF inhibition (), indicating it acts on HIF either via an autocrine feedback loop, or [6] via paracrine signaling on another cell. [7] Competitive antagonism of S1P1 with W146 blocked preconditioning-based protection by HPC, CoCl2, and FTY720 (). [8] Increased CCL2 expression following HPC or FTY720 treatment did not occur when the S1P1 receptor was antagonized with W146 (). [9] CCL2-null mice exhibited larger baseline infarcts than naïve mice following tMCAO (). showed increases in CCL2 expression 12–24 h following HPC, primarily in neurons. [10] CCR2 is the predominant receptor for CCL2, so the involvement of this receptor in CCL2-mediated preconditioning is presumed. However, paradoxically, CCR2-null mice have reduced baseline infarcts relative to naïve mice (); this latter effect may be due to the activity of a different CCR2 ligand, or maybe CCL2-mediated protection functions via a receptor other than CCR2. [11] Synthesis of new proteins secondary to changes in gene expression is known to be required for establishing the preconditioning-induced, ischemia-tolerant phenotype (, ).
